bcl9l (ZFIN:ZDB-GENE-040927-29)
Organism: Danio rerio
Type: Gene Ontology causal activity model

Annotated activities:
- bcl9l acts causally upstream of or within lateral mesoderm development [mutant phenotype: PMID 15371335]
- bcl9l acts causally upstream of or within post-anal tail morphogenesis [mutant phenotype: PMID 15371335]